Caption: Model for apoptin-activated signaling. Apoptin interacts with the SH3 domain of PI3-K, resulting in its constitutive activation, which leads to PDK1-dependent Akt activation and nuclear translocation of Akt. Nuclear Akt activates CDK2 by both direct and indirect mechanisms, including the proteasome-dependent degradation of p27Kip1. The activated CDK2 phosphorylates, among other substrates, apoptin at Thr-108 and thereby enforces its nuclear accumulation in cancer cells. The abnormal CDK2 activation, which might also involve apoptin-induced inhibition of APC/C, directly or indirectly influences the activity of regulators of the mitochondrial apoptotic pathway, including Nur77, Bcl-2, Bim, and others.
Paper: Unscheduled Akt-Triggered Activation of Cyclin-Dependent Kinase 2 as a Key Effector Mechanism of Apoptin's Anticancer Toxicity . Subbareddy Maddika, et al. Mol Cell Biol. 2009 Mar;29(5):1235-1248. PMC2643822, F9
Pathway figure: Apoptin-activated signaling
